BCL11A (B-cell CLL/lymphoma 11A (zinc finger protein))
Signalling relations curated in SPIKE. Organism: Homo sapiens.

Upstream: CREB1 activates (+) BCL11A by transcription regulation. CREB1 TF target genes [Sherman 2010, PMID 20864035]
Interacts with: BCL6 (Y2H) [PMID 17145710]